One subsystem of Human-GEM, a genome-scale metabolic model of Homo sapiens: 41 reactions and 35 genes.

1. 2-(Nomega-L-arginino)succinate arginine-lyase (fumarate-forming), EC 4.3.2.1
   arginine + fumarate <-> argininosuccinate  (cytosol)
   Genes: ASL
   Evidence: PMID 11092456, 12055339
   KEGG R01086; MetaNetX MNXR138059

2. (S)-1-pyrroline-5-carboxylate:NAD+ oxidoreductase, EC 1.2.1.88
   1-pyrroline-5-carboxylate + 2 H2O + NAD+ -> glutamate + H+ + NADH  (mitochondria)
   Genes: ALDH4A1
   Rhea 16417; KEGG R00707; MetaNetX MNXR102301

3. L-glutamate:NAD+ oxidoreductase (deaminating), EC 1.4.1.3
   AKG + 2 H+ + NADH + NH3 <-> glutamate + H2O + NAD+  (mitochondria)
   Genes: GLUD1 or GLUD2
   Evidence: PMID 11254391, 3377777
   Rhea 15133; KEGG R00243; MetaNetX MNXR144972

4. L-glutamate:NADP+ oxidoreductase (deaminating), EC 1.4.1.3
   AKG + 2 H+ + NADPH + NH3 <-> glutamate + H2O + NADP+  (mitochondria)
   Genes: GLUD1 or GLUD2
   Evidence: PMID 11254391, 3377777
   Rhea 11612; KEGG R00248; MetaNetX MNXR100086

5. L-Aspartate:2-oxoglutarate aminotransferase, EC 2.6.1.1
   AKG + aspartate <-> glutamate + OAA  (mitochondria)
   Genes: GOT2
   Evidence: PMID 3207426, 7499788, 7719646
   Rhea 21824; KEGG R00355; MetaNetX MNXR192556

6. L-Alanine:2-oxoglutarate aminotransferase, EC 2.6.1.2
   AKG + alanine <-> glutamate + pyruvate  (mitochondria)
   Genes: GPT2
   Evidence: PMID 15663181, 2088925, 454616
   Rhea 19456; KEGG R00258; MetaNetX MNXR95698

7. 4-aminobutanoate:2-oxoglutarate aminotransferase, EC 2.6.1.19
   4-aminobutyrate + AKG <-> glutamate + succinate semialdehyde  (mitochondria)
   Genes: ABAT
   Rhea 23352; KEGG R01648; MetaNetX MNXR95186

8. succinate-semialdehyde:NADP+ oxidoreductase, EC 1.2.1.16
   H2O + NADP+ + succinate semialdehyde -> 2 H+ + NADPH + succinate  (mitochondria)
   Evidence: PMID 4066712, 7814412
   Rhea 13214; KEGG R00714; MetaNetX MNXR104541

9. succinate-semialdehyde:NAD+ oxidoreductase, EC 1.2.1.24, 1.2.1.16
   H2O + NAD+ + succinate semialdehyde -> 2 H+ + NADH + succinate  (mitochondria)
   Genes: ALDH5A1
   Evidence: PMID 3190233, 656447, 7616245, 7814412
   Rhea 13218; KEGG R00713; MetaNetX MNXR104540

10. Formation of 4-Hydroxy-Butyrate, EC 2.3.1.9
   H+ + NADH + succinate semialdehyde -> NAD+ + 4-Hydroxy-Butyrate  (mitochondria)
   Evidence: PMID 9553943, 3126356
   Rhea 23948; KEGG R01644; MetaNetX MNXR145013

11. L-Glutamine:pyruvate aminotransferase, EC 2.6.1.15, 2.6.1.63
   glutamine + pyruvate -> 2-oxoglutaramate + alanine  (mitochondria)
   Genes: AADAT or KYAT3
   Evidence: PMID 12850267, 1296212, 3003500, 4762917, 4797019, 4822504, 5059882
   Rhea 10400; KEGG R00576; MetaNetX MNXR105309

12. 2-oxoglutaramate amidohydrolase, EC 3.5.1.3
   2-oxoglutaramate + H2O -> AKG + H+ + NH3  (mitochondria)
   Genes: NIT2
   Evidence: PMID 3003502, 319948, 4436326, 5114531, 894284
   Rhea 32963; KEGG R00269; MetaNetX MNXR105306

13. 3-sulfino-L-alanine:2-oxoglutarate aminotransferase, EC 2.6.1.1, 2.6.1.7
   3-sulfinoalanine + AKG + H+ -> 3-sulfinylpyruvic acid + glutamate  (mitochondria)
   Genes: GOT2
   Rhea 70295; KEGG R02619; MetaNetX MNXR147724

14. L-tyrosine:2-oxoglutarate aminotransferase, EC 2.6.1.5, 2.6.1.57, 2.6.1.1
   AKG + tyrosine -> 4-hydroxyphenylpyruvate + glutamate  (mitochondria)
   Genes: GOT2 or TAT
   Rhea 15093; KEGG R00734; MetaNetX MNXR105000

15. glutathione:NADP+ oxidoreductase, EC 1.8.1.7
   GSSG + H+ + NADPH -> 2 GSH + NADP+  (mitochondria)
   Genes: GSR
   Evidence: PMID 10708558, 10781871, 1154381, 12821209, 237922, 3003504, 31912, 4380255, 6170346, 8981046, 9621574
   Rhea 11742; KEGG R00115; MetaNetX MNXR100098

16. Carbon-dioxide:ammonia ligase (ADP-forming,carbamate-phosphorylating), EC 6.3.4.16
   2 ATP + CO2 + H2O + NH3 -> 2 ADP + carbamoyl-phosphate + 2 H+ + Pi  (mitochondria)
   Genes: CPS1
   Evidence: PMID 15897806, 175068, 2893372, 3886433, 4347313, 7248316
   KEGG R00149; MetaNetX MNXR96884

17. carbamoyl-phosphate synthase (ATP), EC 6.3.4.16
   2 ATP + HCO3- + NH3 -> 2 ADP + carbamoyl-phosphate + H+ + Pi  (mitochondria)
   Genes: CPS1
   Rhea 18029; KEGG R07641; MetaNetX MNXR96486

18. L-glutamine amidohydrolase, EC 3.5.1.2, 3.5.1.38
   glutamine + H2O -> glutamate + H+ + NH3  (mitochondria)
   Genes: GLS
   Evidence: PMID 11015561, 11130979, 17267261, 6704422
   Rhea 15890; KEGG R00256; MetaNetX MNXR100030

19. glutathione:NADP+ oxidoreductase, EC 1.8.1.7
   GSSG + H+ + NADPH -> 2 GSH + NADP+  (cytosol)
   Genes: GSR
   Evidence: PMID 10708558, 10781871, 1154381, 12821209, 237922, 3003504, 31912, 4380255, 6170346, 8981046, 9621574
   Rhea 11742; KEGG R00115; MetaNetX MNXR100098

20. gamma-glutamylcyclotransferase (5-oxoproline), EC 4.3.2.9
   5-oxoproline + GSH <-> gamma-glutamylglutathione  (cytosol)
   Genes: GGCT
   Evidence: PMID 2570694, 6150932
   MetaNetX MNXR143334

21. N-acetylglutamate synthase (N-acetyl-L-asparagine), EC 2.3.1.1
   CoA + H+ + N-acetyl-L-asparagine <-> acetyl-CoA + asparagine  (mitochondria)
   Genes: NAGS
   Evidence: PMID 12594532, 12459178
   MetaNetX MNXR103593

22. acetyl-CoA:L-aspartate N-acetyltransferase, EC 2.3.1.17
   acetyl-CoA + aspartate -> CoA + H+ + N-acetyl-L-aspartate  (mitochondria)
   Genes: ASPNAT
   Rhea 14165; KEGG R00487; MetaNetX MNXR189094

23. L-asparagine amidohydrolase, EC 3.5.1.1
   asparagine + H2O -> aspartate + H+ + NH3  (mitochondria)
   Genes: ASRGL1 or ASPG
   Rhea 21016; KEGG R00485; MetaNetX MNXR192440

24. aspartoacylase (N-acetyl-L-asparagine), EC 3.5.1.15
   H2O + N-acetyl-L-asparagine <-> acetate + asparagine  (cytosol)
   Genes: ASPA or ACY3
   Evidence: PMID 10837925, 8252036
   MetaNetX MNXR103711

25. L-asparagine amidohydrolase, EC 3.5.1.1
   asparagine + H2O -> aspartate + H+ + NH3  (cytosol)
   Genes: ASRGL1 or ASPG
   Evidence: PMID 4311065, 4894450
   Rhea 21016; KEGG R00485; MetaNetX MNXR192440

26. L-Citrulline:L-aspartate ligase (AMP-forming), EC 6.3.4.5
   aspartate + ATP + citrulline -> AMP + argininosuccinate + H+ + PPi  (cytosol)
   Genes: ASS1
   Evidence: PMID 12055339, 518841, 6194510, 650761, 652976, 7776957
   KEGG R01954; MetaNetX MNXR138060

27. L-Aspartate:2-oxoglutarate aminotransferase, EC 2.6.1.1
   AKG + aspartate <-> glutamate + OAA  (cytosol)
   Genes: GOT1 or GOT1L1
   Evidence: PMID 3207426, 7499788, 7719646
   Rhea 21824; KEGG R00355; MetaNetX MNXR192556

28. L-Glutamate:ammonia ligase (ADP-forming), EC 6.3.1.2
   ATP + glutamate + NH3 -> ADP + glutamine + Pi  (cytosol)
   Genes: GLUL
   Evidence: PMID 11080211, 1356223, 14583610, 16213501, 7595668, 8838581, 9053810
   Rhea 16169; KEGG R00253; MetaNetX MNXR100024

29. L-glutamine amidohydrolase, EC 3.5.1.2, 3.5.1.38
   glutamine + H2O -> glutamate + H+ + NH3  (cytosol)
   Genes: CAD or GLS2
   Evidence: PMID 11015561, 11130979, 17267261, 6704422
   Rhea 15890; KEGG R00256; MetaNetX MNXR100030

30. L-Alanine:2-oxoglutarate aminotransferase, EC 2.6.1.2
   AKG + alanine <-> glutamate + pyruvate  (cytosol)
   Genes: GPT
   Evidence: PMID 15663181, 2088925, 454616
   Rhea 19456; KEGG R00258; MetaNetX MNXR95698

31. L-glutamate 1-carboxy-lyase (4-aminobutanoate-forming), EC 4.1.1.15
   glutamate + H+ -> 4-aminobutyrate + CO2  (cytosol)
   Genes: GAD1 or GAD2
   Rhea 17785; KEGG R00261; MetaNetX MNXR95942

32. glutamic-pyruvic transaminase ((S)-2-aminobutanoate), EC 2.6.1.2
   (S)-2-aminobutanoate + AKG <-> 2-oxobutyrate + glutamate  (cytosol)
   Genes: GPT
   Evidence: PMID 6820415
   Rhea 70223; KEGG R10991; MetaNetX MNXR103594

33. L-Glutamine:pyruvate aminotransferase, EC 2.6.1.15, 2.6.1.63
   glutamine + pyruvate -> 2-oxoglutaramate + alanine  (cytosol)
   Genes: KYAT1
   Evidence: PMID 12850267, 1296212, 3003500, 4762917, 4797019, 4822504, 5059882
   Rhea 10400; KEGG R00576; MetaNetX MNXR105309

34. 2-oxoglutaramate amidohydrolase, EC 3.5.1.3
   2-oxoglutaramate + H2O -> AKG + H+ + NH3  (cytosol)
   Genes: NIT2
   Evidence: PMID 3003502, 319948, 4436326, 5114531, 894284
   Rhea 32963; KEGG R00269; MetaNetX MNXR105306

35. alanine racemase
   D-alanine <-> alanine  (cytosol)
   Rhea 20249; KEGG R00401; MetaNetX MNXR95693

36. L-aspartate:L-glutamine amido-ligase (AMP-forming), EC 6.3.5.4
   aspartate + ATP + glutamine + H2O -> AMP + asparagine + glutamate + H+ + PPi  (cytosol)
   Genes: ASNS
   Evidence: PMID 4216348
   Rhea 12228; KEGG R00578; MetaNetX MNXR153021

37. D-Aspartate:oxygen oxidoreductase (deaminating), EC 1.4.3.1
   D-aspartate + FAD + H2O -> FADH2 + H+ + NH3 + OAA  (peroxisome)
   Genes: DDO
   Rhea 12513; KEGG R00359

38. N-Acetyl-L-aspartate amidohydrolase, EC 3.5.1.15
   H2O + N-acetyl-L-aspartate -> acetate + aspartate  (cytosol)
   Genes: ASPA or ACY3
   Rhea 59408; KEGG R00488; MetaNetX MNXR106555

39. gamma-glutamylamine cyclotransferase (epsilon-(gamma-L-Glutamyl)-L-lysine), EC 4.3.2.8
   epsilon-(gamma-L-Glutamyl)-L-lysine -> 5-oxoproline + lysine  (cytosol)
   Genes: GGACT
   Rhea 16962; KEGG R11862; MetaNetX MNXR165843

40. gamma-glutamylcyclotransferase ((S)-2-aminobutanoate), EC 4.3.2.9
   (S)-2-aminobutanoate + 5-oxoproline <-> gamma-L-glutamyl-L-alpha-aminobutyrate  (cytosol)
   Genes: GGCT
   Evidence: PMID 2570694, 6150932
   MetaNetX MNXR143333

41. gamma-glutamylamine cyclotransferase (epsilon-(gamma-L-Glutamyl)-L-lysine), EC 4.3.2.8
   epsilon-(gamma-L-Glutamyl)-L-lysine -> 5-oxoproline + lysine  (nucleus)
   Genes: GGACT
   Rhea 16962; KEGG R11862; MetaNetX MNXR165843

Genes: GLUD1, GLUD2, ASS1, ASL, ALDH4A1, GOT2, GOT1, GOT1L1, ASRGL1, ASPG, GSR, CPS1, GLUL, GLS, CAD, GLS2, GPT, ASNS, GPT2, NIT2, KYAT1, AADAT, KYAT3, GAD1, GAD2, ABAT, TAT, NAGS, ASPA, ACY3, GGCT, DDO, ASPNAT, ALDH5A1, GGACT

Subsystem: Alanine, aspartate and glutamate metabolism